Main signaling pathways of PRRs
Ubiquitin signaling in immune responses. Hongbo Hu, et al. Cell Res. 2016 Apr;26(4):457-483. PMC4822134, Figure 1

Main signaling pathways of PRRs. A common signaling feature of different PRRs is the dependence on adaptor molecules. TLRs, except TLR3, associate with MyD88, which in turn recruits and activates IRAK4, leading to phosphorylation of IRAK1 and IRAK1-mediated activation of the downstream adaptor TRAF6. TLR3 and TLR4 associate with TRIF and activate the downstream adaptor RIP1. Via a ubiquitin-dependent mechanism, TRAF6 and RIP1 both activate TAK1 and its downstream pathways, leading to induction of proinflammatory cytokines. TRIF also activates TBK1 (or IKKε) for the induction of type I IFNs, via a mechanism thought to involve the adaptor TRAF3. RLRs signal via the mitochondrial adaptor MAVS and several TRAF members to activate the TAK1 proinflammatory pathway and the type I IFN pathway, whereas the NLR member NOD2 (as well as NOD1) activates the TAK1 proinflammatory pathway via the signaling adaptor RIP2. STING is a signaling adaptor of cytoplasmic DNA sensors, such as cGAS, which activates STING via synthesizing the second messenger, cyclic dinucleotide cGAMP. STING also senses bacteria-derived cyclic di-nucleotides, c-di-AMP and c-di-GMP.

Possible Homo sapiens genes, matched automatically to the figure's text: TLR2, TLR6, TLR5, TLR4, TLR1, TIRAP, MYD88, TLR7, TLR8, TLR9, IRAK4, IRAK2, IRAK1, TLR3, TRAF6, NOD2, TRAF3, TAB2, TAB3, TAB1, TRAF2, TRAF5, MAVS, TBK1, CGAS, IRF3
